Phosphodimethylethanolamine (cpd09444) in ModelSEED biochemistry

formula C4H11NO4P, charge -1, mass 169.0; SMILES C[NH+](C)CCOP(=O)([O-])[O-]; InChIKey BLHVJAAEHMLMOI-UHFFFAOYSA-M

Synonyms: 2-(dimethylazaniumyl)ethyl phosphate; N,N-dimethylethanolamine phosphate; N-dimethylethanolamine phosphate; P-DME; dimethylethanolamine phosphate

KEGG C13482; MetaCyc CPD-5441; ChEBI 58641

Formed in:
- S-Adenosyl-L-methionine + N-Methylethanolamine phosphate <=> S-Adenosyl-homocysteine + H+ + Phosphodimethylethanolamine (rxn04681, EC 2.1.1.103)
- S-Adenosyl-homocysteine + H+ + Phosphocholine => S-Adenosyl-L-methionine + Phosphodimethylethanolamine (rxn04682, EC 2.1.1.103)
- Phosphodimethylethanolamine [inside] <=> Phosphodimethylethanolamine [outside] (rxn32250)
Consumed in:
- CTP + H+ + Phosphodimethylethanolamine <=> PPi + CDP-N-dimethylethanolamine (rxn26772, EC 2.7.7.-)